Dimethylallyl diphosphate biosynthesis in Xylella fastidiosa (strain M23)

Class: Isoprenoid biosynthesis

Sub-pathway: dimethylallyl diphosphate from (2E)-4-hydroxy-3-methylbutenyl diphosphate
Step 1 of 1: 4-hydroxy-3-methylbut-2-enyl diphosphate reductase, gene ispH (XfasM23_1519), UniProt B2I6V0, EC 1.17.7.4
  isopentenyl diphosphate + 2 oxidized [2Fe-2S]-[ferredoxin] + H2O = (2E)-4-hydroxy-3-methylbut-2-enyl diphosphate + 2 reduced [2Fe-2S]-[ferredoxin] + 2 H(+) [RHEA:24488]
  dimethylallyl diphosphate + 2 oxidized [2Fe-2S]-[ferredoxin] + H2O = (2E)-4-hydroxy-3-methylbut-2-enyl diphosphate + 2 reduced [2Fe-2S]-[ferredoxin] + 2 H(+) [RHEA:24825]
  Cofactors: [4Fe-4S] cluster
  Function: Catalyzes the conversion of 1-hydroxy-2-methyl-2-(E)-butenyl 4-diphosphate (HMBPP) into a mixture of isopentenyl diphosphate (IPP) and dimethylallyl diphosphate (DMAPP). Acts in the terminal step of the DOXP/MEP pathway for isoprenoid precursor biosynthesis.
  Evidence for the pathway: by sequence model
